Organism: Buchnera aphidicola subsp. Baizongia pistaciae (strain Bp)

Sub-pathway: D-glyceraldehyde 3-phosphate and acetaldehyde from 2-deoxy-alpha-D-ribose 1-phosphate
Step 1 of 2: Phosphopentomutase, gene deoB (bbp_484), UniProt Q89A57, EC 5.4.2.7
  2-deoxy-alpha-D-ribose 1-phosphate = 2-deoxy-D-ribose 5-phosphate [RHEA:27658]
  alpha-D-ribose 1-phosphate = D-ribose 5-phosphate [RHEA:18793]
  Cofactors: Mn(2+)
  Location: Cytoplasm
  Evidence for the pathway: by sequence model

Pathway: 2-deoxy-D-ribose 1-phosphate degradation (carbohydrate degradation) in Buchnera aphidicola subsp. Baizongia pistaciae (strain Bp).
